Class: voltage-gated ion channel

Ligands:
- Approved drug: benidipine (channel blocker, antagonist; pIC50 5.3; human; PMID 22761000)
- Approved drug: diltiazem (channel blocker, antagonist, non-selective; pIC50 6.3; ferret; PMID 6694106)
- Approved drug: mibefradil (channel blocker, antagonist; pIC50 4.9; human; PMID 10991994)
- Approved drug: verapamil (channel blocker, antagonist, non-selective; pIC50 5.3-6.5; rat; PMID 8913371)
- Approved drug: amlodipine (gating inhibitor; pIC50 9.3; rabbit; PMID 8388295)
- Approved drug: isradipine (gating inhibitor, antagonist; pIC50 7.5; mouse; PMID 15146240)
- Approved drug: isradipine (gating inhibitor, antagonist; pIC50 8.8; human; arterial smooth muscle-like activity; PMID 28592699)
- Approved drug: isradipine (gating inhibitor, antagonist; pIC50 8.5; human; dopamine neuron neuron-like activity; PMID 28592699)
- Approved drug: nifedipine (gating inhibitor, antagonist; pIC50 8.1-8.7; rat; 100-fold difference for nifedipine on rat smooth (pIC50 8.5) versus cardiac (pIC50 6.5) cells in vitro (Perez-Vizcaino et al. 1993).; PMID 11045961, 7506331)
- Approved drug: nimodipine (gating inhibitor, antagonist; pIC50 6.8; rat; PMID 11487617)
- Approved drug: nisoldipine (gating inhibitor, antagonist; pIC50 7.0-8.0; mouse; PMID 10973973)
- Approved drug: nisoldipine (gating inhibitor, antagonist; pIC50 7.1; human; PMID 15454078)
- Approved drug: nitrendipine (gating inhibitor, antagonist; pIC50 9.4; dog; PMID 6093100)
- Approved drug: verapamil (gating inhibitor, antagonist; pIC50 5.3-6.5; rat; PMID 8913371)
- (-)-(S)-BayK8644 (activator, non-selective; pEC50 7.8; human)
- BAYK 8644 (activator; rat; PMID 7514140)
- FPL64176 (activator, non-selective; human; PMID 12842134, 22353878)
- SZ(+)-(S)-202-791 (activator, non-selective; human)
- (-)-(R)-efonidipine (channel blocker, antagonist; pIC50 2.0-3.5; rat; PMID 15545287)
- Cd2+ (channel blocker; pIC50 5.7-6.0; rabbit; PMID 9176282)
- Pb2+ (channel blocker, antagonist; pIC50 6.4; human; PMID 12435810)
- calciseptine (channel blocker, antagonist, family selective; pIC50 7.1-7.8; human; PMID 7474554, 1848702, 38167790)
- (-)-devapamil (gating inhibitor, antagonist; pIC50 7.3; rat; PMID 8913371, 7673189)
- [3H](+)-cis-diltiazem (gating inhibitor, antagonist; pKd 7.2; rat; PMID 2147036)
- [3H](+)-isradipine (gating inhibitor, antagonist; pKd 10.1; mouse; PMID 15146240)
- [3H](+)-isradipine (gating inhibitor, antagonist; pKd 10.1-11.0; human; PMID 10072735)
- [3H](-)devapamil (gating inhibitor, antagonist; pKd 8.2-8.4; rat; PMID 2147036, 1719369)

Target: Cav1.2
Family: Voltage-gated calcium channels  (CaV)
Genes: human CACNA1C; mouse Cacna1c; rat Cacna1c